Amuvatinib (USAN/INN)
KEGG drug D09864

[Properties]
* Formula: C23H21N5O3S
* Exact mass: 447.1365
* Mol weight: 447.51

[Efficacy]
* Antineoplastic, Tyrosine kinase inhibitor

[Targets]
* KIT (CD117)
* AXL
* MET

[Pathways of the targets]
* Pathways in cancer (hsa05200)

[Interactions]
* DDI search

[Class]
* Antineoplastic
* DG01918  Tyrosine kinase inhibitor

[Classification]
* Drug groups > Antineoplastic > DG01918  Tyrosine kinase inhibitor > DG01916  Amuvatinib
* Target-based classification of drugs > Protein kinases > Receptor tyrosine kinases (RTK) > PDGFR family > KIT (CD117)
* Target-based classification of drugs > Protein kinases > Receptor tyrosine kinases (RTK) > MET family > MET
* Target-based classification of drugs > Protein kinases > Receptor tyrosine kinases (RTK) > AXL family > AXL

[Comment]
* Chemical structure group: DG01916

[Cross-references]
* CAS: 850879-09-3
* PubChem: 135626621
* LigandBox: D09864
